# Sauraur_010100004912 regulon

Organism: Staphylococcus aureus subsp. aureus USA300_TCH1516
Source: Abasy Atlas

Targets (17):
- USA300HOU_2667, intercellular adhesion protein D
- USA300HOU_2666, N-glycosyltransferase PgaC
- Sauraur_010100007673, aconitate hydratase
- cidA (USA300HOU_2533), hypothetical protein
- USA300HOU_1682, methylcitrate synthase
- USA300HOU_2531, pyruvate oxidase
- USA300HOU_2669, intercellular adhesion protein C
- USA300HOU_1283, aconitate hydratase
- Sauraur_010100002585, pyruvate oxidase
- USA300HOU_2532, hypothetical protein
- Sauraur_010100004697, citrate (Si)-synthase
- Sauraur_010100002580, hypothetical membrane protein
- Sauraur_010100014782, intercellular adhesion protein C
- Sauraur_010100014802, N-glycosyltransferase PgaC
- USA300HOU_2668, intercellular adhesion protein B
- Sauraur_010100014797, intercellular adhesion protein D
- Sauraur_010100002575, hypothetical membrane protein
